UMP biosynthesis via de novo pathway in Xanthomonas oryzae pv. oryzae (strain PXO99A)

Class: Pyrimidine metabolism

Sub-pathway: orotate from (S)-dihydroorotate (quinone route)
Step 1 of 1: Dihydroorotate dehydrogenase (quinone), gene pyrD (PXO_00808), UniProt B2SLB9, EC 1.3.5.2
  (S)-dihydroorotate + a quinone = orotate + a quinol [RHEA:30187]
  Cofactors: FMN
  Location: Cell membrane; Peripheral membrane protein
  Evidence for the pathway: by sequence model

Sub-pathway: UMP from orotate
Step 2 of 2: Orotidine 5'-phosphate decarboxylase, gene pyrF (PXO_03614), UniProt B2SHJ1, EC 4.1.1.23
  orotidine 5'-phosphate + H(+) = UMP + CO2 [RHEA:11596]
  Function: Catalyzes the decarboxylation of orotidine 5'-monophosphate (OMP) to uridine 5'-monophosphate (UMP).
  Evidence for the pathway: by sequence model
